Organism: Homo sapiens
Assembly: Heterotetramer

Components:
- RBX1 (E3 ubiquitin-protein ligase RBX1, UniProt P62877), 1 copy
- SKP1 (S-phase kinase-associated protein 1, UniProt P63208), 1 copy
- CUL1 (Cullin-1, UniProt Q13616), 1 copy
- FBXO2 (F-box only protein 2, UniProt Q9UK22), 1 copy

EC: 2.3.2.27
PDB structures: 1LDJ
Evidence: biological system reconstruction evidence based on inference from background scientific knowledge used in manual assertion (ECO:0005547)
References: PMID 34515398, PMID 34445249, PMID 15520277, PMID 35525855

Complex: SCF E3 ubiquitin ligase complex, FBXO2 variant
Complex Portal accession: CPX-7847
Also called: SCF-FBXO2 complex; CRL1-FBXO2 complex

E3 ubiquitin ligase which catalyzes the transfer of ubiquitin from an E2 enzyme to a substrate bound to a substrate receptor by promoting the formation of an isopeptide bond between the Ub carboxy-terminus and specific lysine side chains on the substrate. SCF-FBXO2 target proteins include bacterial surface glycan, thus enabling xenophagy, and glycosylated SUN2 (Q9UH99) involved in the connection between the nuclear lamina and the cytoskeleton.

Properties: The cullin protein (CUL1) acts as an assembly factor that provides a scaffold for assembly of a RING box-domain protein (RBX1), the adaptor protein (SKP1) and a substrate receptor. CUL1 consists of an N-terminal helical region that adopts a long stalk-like structure and binds the SKP1-F box protein, and a C-terminal globular domain that binds RBX1. CUL1 binds the SKP1-F box protein complex through the N-terminal portion of its first cullin repeat interacting with both SKP1 and the F-box motif

Gene Ontology: regulation of xenophagy (GO:1904415); SCF ubiquitin ligase complex (GO:0019005); SCF-dependent proteasomal ubiquitin-dependent protein catabolic process (GO:0031146); ubiquitin binding (GO:0043130); ubiquitin protein ligase activity (GO:0061630)